Anthocyanidin-3-O-beta-D-glucosides (cpd22373) in ModelSEED biochemistry

formula C21H12O7R9, charge 1; SMILES *c1c(*)c(*)c(-c2[o+]c3c(*)c(*)c(*)c(*)c3cc2O[C@@H]2O[C@H](CO)[C@@H](O)[C@H](O)[C@H]2O)c(*)c1*

Synonyms: an anthocyanidin-3-O-D-glucoside; an anthocyanidin-3-O-beta-D-glucoside; an anthocyanin 3'-O-beta-D glucoside

MetaCyc Anthocyanidin-3-O-beta-D-glucosides

Formed in:
- UDP-glucose + 3-OH-Anthocyanidins <=> UDP + Anthocyanidin-3-O-beta-D-glucosides (rxn46598)
Consumed in:
- Malonyl-CoA + Anthocyanidin-3-O-beta-D-glucosides <=> CoA + Anthocyanidin-malonyl-beta-D-glucosides (rxn17466, EC 2.3.1.171)
- UDP-xylose + Anthocyanidin-3-O-beta-D-glucosides <=> UDP + H+ + Anthocyanidin-3-O-sambubiosides (rxn42017, EC 2.4.2.51)
- UDP-glucose + Anthocyanidin-3-O-beta-D-glucosides <=> UDP + H+ + Anthocyanidin-3,5-diglucoside (rxn44283)
- UDP-glucose + Anthocyanidin-3-O-beta-D-glucosides <=> UDP + H+ + Anthocyanidin-3-O-sophorosides (rxn45086, EC 2.4.1.297)
- 4-Coumaroyl-CoA + Anthocyanidin-3-O-beta-D-glucosides <=> CoA + Anthocyanidin-cinnamoyl-glucosides (rxn47301)